Candidate Homo sapiens genes, from OCR of the figure and alias matching: CAV1, FYN, SRC

Caption: Proposed integrin signaling switch model. Under unligated uPAR conditions, migration is mainly initiated by non-raft (pink plasma membrane) signals through FAK-Src (yellow) and requires both α5β1 integrin and uPAR. In contrast, uPAR ligation enhances motility resulting from a recruitment of uPAR-α5β1 integrin complexes (solid black lines), along with Cav-1 and Fyn to lipid rafts (blue plasma membrane), and a corresponding increase in the dependence of migration on the lipid raft-localized Cav-1-Fyn-Shc (orange) pathway. The raft-localized Cav-1-Fyn-Shc pathway activation induces a hypermigratory phenotype.
Paper: Urokinase-type Plasminogen Activator Receptor (uPAR) Ligation Induces a Raft-localized Integrin Signaling Switch That Mediates the Hypermotile Phenotype of Fibrotic Fibroblasts. Lisa M. Grove, et al. J Biol Chem. 2014 May 2;289(18):12791-12804. PMC4007467, F11
Pathway figure: Proposed integrin signaling switch model
